Text mining of the figure suggests these Homo sapiens genes: C3, C5

Caption: Complement activation pathway and location of action of anti-complement drug therapies. T-arrow indicates inhibition or interference of pathway at point of intersection.
Paper: Pharmacotherapy in COVID 19: Potential Impact of Targeting the Complement System. Courtney M. Barkoff, et al. Biomedicines. 2021 Jan;9(1):11. PMC7823480, F1
Pathway figure: Complement activation pathway and location of action of anti-complement drug therapies
